an N(4)-{beta-D-Gal-(1->4)-beta-D-GlcNAc-(1->2)-alpha-D-Man-(1->3)-[beta-D-GlcNAc-(1->4)]-[beta-D-Gal-(1->4)-beta-D-GlcNAc-(1->2)-alpha-D-Man-(1->6)]-beta-D-Man-(1->4)-beta-D-GlcNAc-(1->4)-beta-D-GlcNAc}-L-asparaginyl-[protein] + 2 CMP-N-acetyl-beta-neuraminate = an N(4)-{alpha-Neu5Ac-(2->3)-beta-D-Gal-(1->4)-beta-D-GlcNAc-(1->2)-alpha-D-Man-(1->3)-[beta-D-GlcNAc-(1->4)]-[alpha-Neu5Ac-(2->3)-beta-D-Gal-(1->4)-beta-D-GlcNAc-(1->2)-alpha-D-Man-(1->6)]-beta-D-Man-(1->4)-beta-D-GlcNAc-(1->4)-beta-D-GlcNAc}-L-asparaginyl-[protein] + 2 CMP + 2 H(+)
Rhea reaction RHEA:85215

Left side:
- an N(4)-{beta-D-Gal-(1->4)-beta-D-GlcNAc-(1->2)-alpha-D-Man-(1->3)-[beta-D-GlcNAc-(1->4)]-[beta-D-Gal-(1->4)-beta-D-GlcNAc-(1->2)-alpha-D-Man-(1->6)]-beta-D-Man-(1->4)-beta-D-GlcNAc-(1->4)-beta-D-GlcNAc}-L-asparaginyl-[protein]: GENERIC:20501; reactive part an N(4)-{beta-D-Gal-(1->4)-beta-D-GlcNAc-(1->2)-alpha-D-Man-(1->3)-[beta-D-GlcNAc-(1->4)]-[beta-D-Gal-(1->4)-beta-D-GlcNAc-(1->2)-alpha-D-Man-(1->6)]-beta-D-Man-(1->4)-beta-D-GlcNAc-(1->4)-beta-D-GlcNAc}-L-Asn residue (CHEBI:234185)
- 2 x CMP-N-acetyl-beta-neuraminate [CMP-N-acetyl-β-neuraminate(2−)]: CHEBI:57812; formula C20H29N4O16P, charge -2; SMILES CC(=O)N[C@H]1[C@H]([C@H](O)[C@H](O)CO)O[C@](OP(=O)([O-])OC[C@H]2O[C@@H](n3ccc(N)nc3=O)[C@H](O)[C@@H]2O)(C(=O)[O-])C[C@@H]1O
Right side:
- an N(4)-{alpha-Neu5Ac-(2->3)-beta-D-Gal-(1->4)-beta-D-GlcNAc-(1->2)-alpha-D-Man-(1->3)-[beta-D-GlcNAc-(1->4)]-[alpha-Neu5Ac-(2->3)-beta-D-Gal-(1->4)-beta-D-GlcNAc-(1->2)-alpha-D-Man-(1->6)]-beta-D-Man-(1->4)-beta-D-GlcNAc-(1->4)-beta-D-GlcNAc}-L-asparaginyl-[protein]: GENERIC:20524; reactive part an N(4)-{alpha-Neu5Ac-(2->3)-beta-D-Gal-(1->4)-beta-D-GlcNAc-(1->2)-alpha-D-Man-(1->3)-[beta-D-GlcNAc-(1->4)]-[alpha-Neu5Ac-(2->3)-beta-D-Gal-(1->4)-beta-D-GlcNAc-(1->2)-alpha-D-Man-(1->6)]-beta-D-Man-(1->4)-beta-D-GlcNAc-(1->4)-beta-D-GlcNAc}-L-Asn residue (CHEBI:234247)
- 2 x CMP [cytidine 5'-monophosphate(2−)]: CHEBI:60377; formula C9H12N3O8P, charge -2; SMILES Nc1ccn([C@@H]2O[C@H](COP(=O)([O-])[O-])[C@@H](O)[C@H]2O)c(=O)n1
- 2 x H(+) [hydron]: CHEBI:15378; formula H, charge 1; SMILES [H+]
Reaction SMILES (left to right): *N[C@@H](CC(=O)N[C@@H]1O[C@H](CO)[C@@H](O[C@@H]2O[C@H](CO)[C@@H](O[C@@H]3O[C@H](CO[C@H]4O[C@H](CO)[C@@H](O)[C@H](O)[C@@H]4O[C@@H]4O[C@H](CO)[C@@H](O[C@@H]5O[C@H](CO)[C@H](O)[C@H](O)[C@H]5O)[C@H](O)[C@H]4NC(C)=O)[C@@H](O[C@@H]4O[C@H](CO)[C@@H](O)[C@H](O)[C@H]4NC(C)=O)[C@H](O[C@H]4O[C@H](CO)[C@@H](O)[C@H](O)[C@@H]4O[C@@H]4O[C@H](CO)[C@@H](O[C@@H]5O[C@H](CO)[C@H](O)[C@H](O)[C@H]5O)[C@H](O)[C@H]4NC(C)=O)[C@@H]3O)[C@H](O)[C@H]2NC(C)=O)[C@H](O)[C@H]1NC(C)=O)C(*)=O.[H][C@@]1([C@H](O)[C@H](O)CO)O[C@](OP(=O)([O-])OC[C@H]2O[C@@H](N3C=CC(N)=NC3=O)[C@H](O)[C@@H]2O)(C(=O)[O-])C[C@H](O)[C@H]1NC(C)=O.[H][C@@]1([C@H](O)[C@H](O)CO)O[C@](OP(=O)([O-])OC[C@H]2O[C@@H](N3C=CC(N)=NC3=O)[C@H](O)[C@@H]2O)(C(=O)[O-])C[C@H](O)[C@H]1NC(C)=O>>*N[C@@H](CC(=O)N[C@@H]1O[C@H](CO)[C@@H](O[C@@H]2O[C@H](CO)[C@@H](O[C@@H]3O[C@H](CO[C@H]4O[C@H](CO)[C@@H](O)[C@H](O)[C@@H]4O[C@@H]4O[C@H](CO)[C@@H](O[C@@H]5O[C@H](CO)[C@H](O)[C@H](O[C@]6(C(=O)[O-])C[C@H](O)[C@@H](NC(C)=O)[C@]([H])([C@H](O)[C@H](O)CO)O6)[C@H]5O)[C@H](O)[C@H]4NC(C)=O)[C@@H](O[C@@H]4O[C@H](CO)[C@@H](O)[C@H](O)[C@H]4NC(C)=O)[C@H](O[C@H]4O[C@H](CO)[C@@H](O)[C@H](O)[C@@H]4O[C@@H]4O[C@H](CO)[C@@H](O[C@@H]5O[C@H](CO)[C@H](O)[C@H](O[C@]6(C(=O)[O-])C[C@H](O)[C@@H](NC(C)=O)[C@]([H])([C@H](O)[C@H](O)CO)O6)[C@H]5O)[C@H](O)[C@H]4NC(C)=O)[C@@H]3O)[C@H](O)[C@H]2NC(C)=O)[C@H](O)[C@H]1NC(C)=O)C(*)=O.NC1=NC(=O)N([C@@H]2O[C@H](COP(=O)([O-])[O-])[C@@H](O)[C@H]2O)C=C1.NC1=NC(=O)N([C@@H]2O[C@H](COP(=O)([O-])[O-])[C@@H](O)[C@H]2O)C=C1.[H+].[H+]
Status: approved, chemically balanced.

Enzymes curated in Swiss-Prot (1 proteins, 1 organisms):
- Pasteurella multocida: Pm0188, Alpha-2,3-sialyltransferase/sialidase (Q15KI8; experimental; PMID:35872821)

Literature: PMID:35872821
